Kaempferol cleavage in kidney cells
Metabolism of the Flavonol Kaempferol in Kidney Cells Liberates the B-ring to Enter Coenzyme Q Biosynthesis. Lucía Fernández-del-Río, et al. Molecules. 2020 Jul;25(13):2955. PMC7412559, F2

Model of kaempferol cleavage in kidney cells. Inside the cells, the B-ring of kaempferol is cleaved via a presumptive peroxidative mechanism, to produce CoQ precursors (most likely 4HB) that will enter the CoQ biosynthetic pathway to produce CoQ. The additional supply of this ring precursor is able to increase CoQ content in cells.
